Relations of Homo sapiens PPP2R5B in Comparative Toxicogenomics Database, through Pathway Commons

PPP2R5B is affected by Copper [PMID 20971185, 30911355]; Lactic Acid [PMID 30851411]; N(alpha)-methyl-L-tryptophan [PMID 31054353]; acrylamide [PMID 32763439]; all-trans-retinoic acid [PMID 23724009]; aristolochic acid A [PMID 33212167]; bisphenol A [PMID 25181051, 36232920]; calcitriol [PMID 21592394]; chelator [PMID 30911355]; cyclosporin A [PMID 25562108]; diazinon [PMID 22964155]; dioxygen [PMID 24403227]; doxorubicin [PMID 29803840]; microcystin RR [PMID 19111056]; nickel sulfate [PMID 17382205]; paracetamol [PMID 26690555]; sodium arsenite [PMID 34032870]; testosterone [PMID 21592394]; trichostatin A [PMID 28542535]; valproic acid [PMID 25979313, 29154799].